Biological Products
Mus musculus, Comparative Toxicogenomics Database, MeSH D001688

Biological Products results in decreased expression of mRNA:
- Cyp4a10, Cyp4a14, Il10, Ptgs2 (PMID 22613217)

Biological Products results in decreased expression of protein:
- Grm5, Pcna (PMID 29458170)
- Il10, Il4 (PMID 22613217)

Biological Products results in increased expression of protein:
- Ifng, Il2 (PMID 22613217)
- Bax (PMID 18348290)

Biological Products results in increased expression of mRNA:
- Gsta1, Hmox1, Nqo1 (PMID 22570534)

Biological Products results in increased phosphorylation of protein:
- Mapk8, Mapk9 (PMID 29458170)

Biological Products results in increased expression of protein modified form:
- Casp3 (PMID 29458170)

Interactions in context:
- 6-methyl-2-(phenylethynyl)pyridine promotes the reaction [Biological Products results in increased expression of CASP3 protein modified form] (PMID 29458170)
- GRM5 protein inhibits the reaction [Biological Products results in increased expression of CASP3 protein modified form] (PMID 29458170)
- Biological Products inhibits the reaction [Tetrachlorodibenzodioxin results in increased expression of and results in increased activity of CYP1A1 protein] (PMID 22570534)
- Biological Products inhibits the reaction [Tetrachlorodibenzodioxin results in increased expression of CYP1A1 mRNA] (PMID 22570534)
- Biological Products inhibits the reaction [Dinitrochlorobenzene results in increased expression of IFNG mRNA] (PMID 23200891)
- Biological Products inhibits the reaction [Dinitrochlorobenzene results in increased expression of IL13 mRNA] (PMID 23200891)
- Biological Products inhibits the reaction [Dinitrochlorobenzene results in increased expression of IL4 mRNA] (PMID 23200891)
- Biological Products inhibits the reaction [Dinitrochlorobenzene results in increased expression of IL5 mRNA] (PMID 23200891)
- 2-chloro-5-hydroxyphenylglycine inhibits the reaction [Biological Products results in increased phosphorylation of MAPK8 protein] (PMID 29458170)
- 6-methyl-2-(phenylethynyl)pyridine promotes the reaction [Biological Products results in increased phosphorylation of MAPK8 protein] (PMID 29458170)
- Acetylcysteine inhibits the reaction [Biological Products results in increased phosphorylation of MAPK8 protein] (PMID 29458170)
- 2-chloro-5-hydroxyphenylglycine inhibits the reaction [Biological Products results in increased phosphorylation of MAPK9 protein] (PMID 29458170)
- 6-methyl-2-(phenylethynyl)pyridine promotes the reaction [Biological Products results in increased phosphorylation of MAPK9 protein] (PMID 29458170)
- Acetylcysteine inhibits the reaction [Biological Products results in increased phosphorylation of MAPK9 protein] (PMID 29458170)
- Dactinomycin inhibits the reaction [Biological Products results in increased expression of NQO1 mRNA] (PMID 22570534)
- Biological Products inhibits the reaction [Dinitrochlorobenzene results in increased expression of TNF mRNA] (PMID 23200891)
- Allopurinol inhibits the reaction [[Biological Products co-treated with potassium oxonate] results in increased activity of XDH protein] (PMID 34044073)
- baicalein inhibits the reaction [[Biological Products co-treated with potassium oxonate] results in increased activity of XDH protein] (PMID 34044073)
- baicalin inhibits the reaction [[Biological Products co-treated with potassium oxonate] results in increased activity of XDH protein] (PMID 34044073)
- [Biological Products co-treated with potassium oxonate] results in increased activity of XDH protein (PMID 34044073)

Effects on cell and tissue processes:
- Allopurinol inhibits the reaction [[Biological Products co-treated with potassium oxonate] results in decreased creatinine metabolic process], in Serum (PMID 34044073)
- Allopurinol inhibits the reaction [[[Biological Products co-treated with potassium oxonate] results in decreased creatinine metabolic process] which results in increased abundance of Creatinine], in Serum (PMID 34044073)
- baicalein inhibits the reaction [[Biological Products co-treated with potassium oxonate] results in decreased creatinine metabolic process], in Serum (PMID 34044073)
- baicalein inhibits the reaction [[[Biological Products co-treated with potassium oxonate] results in decreased creatinine metabolic process] which results in increased abundance of Creatinine], in Serum (PMID 34044073)
- baicalin inhibits the reaction [[Biological Products co-treated with potassium oxonate] results in decreased creatinine metabolic process], in Serum (PMID 34044073)
- baicalin inhibits the reaction [[[Biological Products co-treated with potassium oxonate] results in decreased creatinine metabolic process] which results in increased abundance of Creatinine], in Serum (PMID 34044073)
- [Biological Products co-treated with potassium oxonate] results in decreased creatinine metabolic process, in Serum (PMID 34044073)
- [[Biological Products co-treated with potassium oxonate] results in decreased creatinine metabolic process] which results in increased abundance of Creatinine, in Serum (PMID 34044073)
- Allopurinol inhibits the reaction [[Biological Products co-treated with potassium oxonate] results in increased lipid oxidation], in Kidney (PMID 34044073)
- Allopurinol inhibits the reaction [[[Biological Products co-treated with potassium oxonate] results in increased lipid oxidation] which results in increased abundance of Malondialdehyde], in Kidney (PMID 34044073)
- baicalein inhibits the reaction [[Biological Products co-treated with potassium oxonate] results in increased lipid oxidation], in Kidney (PMID 34044073)
- baicalein inhibits the reaction [[[Biological Products co-treated with potassium oxonate] results in increased lipid oxidation] which results in increased abundance of Malondialdehyde], in Kidney (PMID 34044073)
- baicalin inhibits the reaction [[Biological Products co-treated with potassium oxonate] results in increased lipid oxidation], in Kidney (PMID 34044073)
- baicalin inhibits the reaction [[[Biological Products co-treated with potassium oxonate] results in increased lipid oxidation] which results in increased abundance of Malondialdehyde], in Kidney (PMID 34044073)
- [Biological Products co-treated with potassium oxonate] results in increased lipid oxidation, in Kidney (PMID 34044073)
- [[Biological Products co-treated with potassium oxonate] results in increased lipid oxidation] which results in increased abundance of Malondialdehyde, in Kidney (PMID 34044073)
- 6-methyl-2-(phenylethynyl)pyridine promotes the reaction [Biological Products results in increased negative regulation of ATP biosynthetic process], in Liver, Hepatocytes, Cell Line (PMID 29458170)
- Biological Products results in increased negative regulation of ATP biosynthetic process, in Liver, Hepatocytes, Cell Line (PMID 29458170)
- 6-methyl-2-(phenylethynyl)pyridine promotes the reaction [Biological Products results in increased negative regulation of cell migration], in Liver, Hepatocytes, Cell Line (PMID 29458170)
- Biological Products results in increased negative regulation of cell migration, in Liver, Hepatocytes, Cell Line (PMID 29458170)
- GRM5 protein inhibits the reaction [Biological Products results in increased negative regulation of cell migration], in Liver, Hepatocytes, Cell Line (PMID 29458170)
- Biological Products results in increased negative regulation of cell population proliferation, in Liver, Hepatocytes, Cell Line (PMID 29458170)
- GRM5 protein inhibits the reaction [Biological Products results in increased negative regulation of cell population proliferation], in Liver, Hepatocytes, Cell Line (PMID 29458170)
- Allopurinol inhibits the reaction [[Biological Products co-treated with potassium oxonate] results in increased negative regulation of superoxide dismutase activity], in Kidney (PMID 34044073)
- baicalein inhibits the reaction [[Biological Products co-treated with potassium oxonate] results in increased negative regulation of superoxide dismutase activity], in Kidney (PMID 34044073)
- baicalin inhibits the reaction [[Biological Products co-treated with potassium oxonate] results in increased negative regulation of superoxide dismutase activity], in Kidney (PMID 34044073)
- [Biological Products co-treated with potassium oxonate] results in increased negative regulation of superoxide dismutase activity, in Kidney (PMID 34044073)
- 2-chloro-5-hydroxyphenylglycine inhibits the reaction [Biological Products results in increased positive regulation of apoptotic process], in Liver, Hepatocytes, Cell Line (PMID 29458170)
- 6-methyl-2-(phenylethynyl)pyridine promotes the reaction [Biological Products results in increased positive regulation of apoptotic process], in Liver, Hepatocytes, Cell Line (PMID 29458170)
- Acetylcysteine inhibits the reaction [Biological Products results in increased positive regulation of apoptotic process], in Liver, Hepatocytes, Cell Line (PMID 29458170)
- Biological Products results in increased positive regulation of apoptotic process, in Liver, Hepatocytes, Cell Line (PMID 29458170)
- Allopurinol promotes the reaction [[Biological Products co-treated with potassium oxonate] results in increased positive regulation of cellular extravasation], in Kidney, Leukocytes (PMID 34044073)
- baicalein inhibits the reaction [[Biological Products co-treated with potassium oxonate] results in increased positive regulation of cellular extravasation], in Kidney, Leukocytes (PMID 34044073)
- baicalin inhibits the reaction [[Biological Products co-treated with potassium oxonate] results in increased positive regulation of cellular extravasation], in Kidney, Leukocytes (PMID 34044073)
- [Biological Products co-treated with potassium oxonate] results in increased positive regulation of cellular extravasation, in Kidney, Leukocytes (PMID 34044073)
- Allopurinol inhibits the reaction [[Biological Products co-treated with potassium oxonate] results in increased positive regulation of organ growth], in Kidney (PMID 34044073)
- baicalein inhibits the reaction [[Biological Products co-treated with potassium oxonate] results in increased positive regulation of organ growth], in Kidney (PMID 34044073)
- baicalein inhibits the reaction [[Biological Products co-treated with potassium oxonate] results in increased positive regulation of organ growth], in Liver (PMID 34044073)
- baicalin inhibits the reaction [[Biological Products co-treated with potassium oxonate] results in increased positive regulation of organ growth], in Kidney (PMID 34044073)
- baicalin inhibits the reaction [[Biological Products co-treated with potassium oxonate] results in increased positive regulation of organ growth], in Liver (PMID 34044073)
- [Biological Products co-treated with potassium oxonate] results in increased positive regulation of organ growth, in Kidney (PMID 34044073)
- [Biological Products co-treated with potassium oxonate] results in increased positive regulation of organ growth, in Liver (PMID 34044073)
- 2-chloro-5-hydroxyphenylglycine inhibits the reaction [Biological Products results in increased positive regulation of reactive oxygen species biosynthetic process], in Liver, Hepatocytes, Cell Line (PMID 29458170)
- 6-methyl-2-(phenylethynyl)pyridine promotes the reaction [Biological Products results in increased positive regulation of reactive oxygen species biosynthetic process], in Liver, Hepatocytes, Cell Line (PMID 29458170)
- Acetylcysteine inhibits the reaction [Biological Products results in increased positive regulation of reactive oxygen species biosynthetic process], in Liver, Hepatocytes, Cell Line (PMID 29458170)
- Biological Products results in increased positive regulation of reactive oxygen species biosynthetic process, in Liver, Hepatocytes, Cell Line (PMID 29458170)
- [Rotenone results in increased signal release] which results in increased secretion of Biological Products, in Dopaminergic Neurons, Cell Line (PMID 29458170)
- Allopurinol inhibits the reaction [[Biological Products co-treated with potassium oxonate] results in decreased urate metabolic process], in Serum (PMID 34044073)
- Allopurinol inhibits the reaction [[Biological Products co-treated with potassium oxonate] results in decreased urate metabolic process], in Kidney Medulla (PMID 34044073)
- Allopurinol inhibits the reaction [[[Biological Products co-treated with potassium oxonate] results in decreased urate metabolic process] which results in increased abundance of Urea], in Serum (PMID 34044073)
- Allopurinol inhibits the reaction [[[Biological Products co-treated with potassium oxonate] results in decreased urate metabolic process] which results in increased abundance of Uric Acid], in Serum (PMID 34044073)
- Allopurinol inhibits the reaction [[[Biological Products co-treated with potassium oxonate] results in decreased urate metabolic process] which results in increased abundance of Uric Acid], in Kidney Medulla (PMID 34044073)
- baicalein inhibits the reaction [[Biological Products co-treated with potassium oxonate] results in decreased urate metabolic process], in Serum (PMID 34044073)
- baicalein inhibits the reaction [[Biological Products co-treated with potassium oxonate] results in decreased urate metabolic process], in Kidney Medulla (PMID 34044073)
- baicalein inhibits the reaction [[[Biological Products co-treated with potassium oxonate] results in decreased urate metabolic process] which results in increased abundance of Urea], in Serum (PMID 34044073)
- baicalein inhibits the reaction [[[Biological Products co-treated with potassium oxonate] results in decreased urate metabolic process] which results in increased abundance of Uric Acid], in Serum (PMID 34044073)
- baicalein inhibits the reaction [[[Biological Products co-treated with potassium oxonate] results in decreased urate metabolic process] which results in increased abundance of Uric Acid], in Kidney Medulla (PMID 34044073)
- baicalin inhibits the reaction [[Biological Products co-treated with potassium oxonate] results in decreased urate metabolic process], in Serum (PMID 34044073)
- baicalin inhibits the reaction [[Biological Products co-treated with potassium oxonate] results in decreased urate metabolic process], in Kidney Medulla (PMID 34044073)
- baicalin inhibits the reaction [[[Biological Products co-treated with potassium oxonate] results in decreased urate metabolic process] which results in increased abundance of Urea], in Serum (PMID 34044073)
- baicalin inhibits the reaction [[[Biological Products co-treated with potassium oxonate] results in decreased urate metabolic process] which results in increased abundance of Uric Acid], in Serum (PMID 34044073)
- baicalin inhibits the reaction [[[Biological Products co-treated with potassium oxonate] results in decreased urate metabolic process] which results in increased abundance of Uric Acid], in Kidney Medulla (PMID 34044073)
- [Biological Products co-treated with potassium oxonate] results in decreased urate metabolic process, in Serum (PMID 34044073)
- [Biological Products co-treated with potassium oxonate] results in decreased urate metabolic process, in Kidney Medulla (PMID 34044073)
- [[Biological Products co-treated with potassium oxonate] results in decreased urate metabolic process] which results in increased abundance of Urea, in Serum (PMID 34044073)
- [[Biological Products co-treated with potassium oxonate] results in decreased urate metabolic process] which results in increased abundance of Uric Acid, in Serum (PMID 34044073)
- [[Biological Products co-treated with potassium oxonate] results in decreased urate metabolic process] which results in increased abundance of Uric Acid, in Kidney Medulla (PMID 34044073)
